EEF2K: pathway-derived functional interactions
Reactome functional interaction network. Organism: Homo sapiens.

EEF2K acts on [activation] EEF2.
EEF2K is acted on by [activation, catalysis] RPS6KB1.
EEF2K is functionally linked, without direction, to [activation, catalysis, inhibition] MAPK13.
EEF2K is inhibited by (-) [inhibition] MAPK11, MAPK12, MAPK14.